pifithrin
organism not stated, Comparative Toxicogenomics Database, MeSH C121565

Pifithrin results in decreased activity of protein:
- TP53 (PMID 12967348)
- TRP53 (PMID 15987750)

Pifithrin results in decreased activity of:
- TP53 (PMID 19728331)

Pifithrin results in decreased expression of mRNA:
- TP53 (PMID 21810437)

Interactions in context:
- pifithrin inhibits the reaction [Cadmium Chloride results in decreased expression of BCL2L1] (PMID 19475715)
- pifithrin results in decreased susceptibility to [1-nitropyrene results in increased activity of TP53 protein] (PMID 22044530)
- pifithrin results in decreased susceptibility to [Benzo(a)pyrene results in increased activity of TP53 protein] (PMID 22044530)

Effects on cell and tissue processes:
- pifithrin inhibits the reaction [[Manganese co-treated with NGF protein] results in increased apoptotic process], in PC12 Cells (PMID 25448048)
- pifithrin inhibits the reaction [APP protein alternative form results in increased cell death], in Neurons (PMID 24567336)
- pifithrin inhibits the reaction [[Manganese co-treated with NGF protein] results in increased hydrogen peroxide biosynthetic process], in PC12 Cells (PMID 25448048)
- pifithrin inhibits the reaction [[Manganese co-treated with NGF protein] results in increased reactive oxygen species metabolic process], in PC12 Cells (PMID 25448048)
- pifithrin inhibits the reaction [[Manganese co-treated with NGF protein] affects regulation of mitochondrial membrane potential], in PC12 Cells (PMID 25448048)
